MNXR185109: reaction in the MetaNetX namespace

Reaction: 5 H(+) (MNXM1) + 6 Reduced-ferredoxins (MNXM681091) + cholesterol (MNXM726122) + 3 O2 (MNXM735438) = (25R)-3beta-hydroxy-5-cholestenoate (MNXM46558) + 6 Oxidized-ferredoxins (MNXM588581) + 4 H2O (WATER)
Mass and charge balanced.
Compounds:
- H(+) (MNXM1; mnx:PROTON), H, charge 1, SMILES [H+]
- Reduced-ferredoxins (MNXM681091; seedM:cpd28082), Fe2S2*8, charge 5, SMILES [*][*][Fe+2]1([*][*])S[Fe+3]([*][*])([*][*])S1
- cholesterol (MNXM726122; chebi:16113), C27H46O, charge 0, SMILES CC(C)CCC[C@@H](C)[C@H]1CC[C@H]2[C@@H]3CC=C4C[C@@H](O)CC[C@]4(C)[C@H]3CC[C@]12C
- O2 (MNXM735438; chebi:15379), O2, charge 0, SMILES O=O
- (25R)-3beta-hydroxy-5-cholestenoate (MNXM46558; chebi:86098), C27H43O3, charge -1, SMILES C[C@H](CCC[C@@H](C)[C@H]1CC[C@H]2[C@@H]3CC=C4C[C@@H](O)CC[C@]4(C)[C@H]3CC[C@]12C)C(=O)[O-]
- Oxidized-ferredoxins (MNXM588581; seedM:cpd27757), Fe2S2*8, charge 6, SMILES [*][*][Fe+3]1([*][*])S[Fe+3]([*][*])([*][*])S1
- H2O (WATER; mnx:WATER), H2O, charge 0, SMILES [H]O[H]

The same reaction in each source database:
- ModelSEED rxn43366: 3 O2 + 5 H+ + Cholesterol + 6 Reduced-ferredoxins = 4 H2O + 6 Oxidized-ferredoxins + (25R)-26-carboxycholesterol
